Crygb (MGI:MGI:88522)
GO-CAM causal activity model. Organism: Mus musculus.

Annotated activities:
- Crygb acts causally upstream of or within lens development in camera-type eye [mutant phenotype: PMID 8626090]
- Crygb acts causally upstream of or within lens fiber cell development [mutant phenotype: PMID 18172107]
- Crygb acts causally upstream of or within eye development [mutant phenotype: PMID 15037589]
- Crygb acts causally upstream of or within lens fiber cell morphogenesis [mutant phenotype: PMID 8626090]
- Crygb has structural constituent of eye lens [direct assay: PMID 12426373]
Other statements:
- Crygb (located in cytoplasm) [direct assay: PMID 12426373]
- Crygb (located in nucleus) [direct assay: PMID 12426373]